1,2,3,4,7,8-hexachlorodibenzofuran
Pusa sibirica, Comparative Toxicogenomics Database, MeSH C051412

1,2,3,4,7,8-hexachlorodibenzofuran results in increased expression of mRNA:
- AHR (PMID 16111922)
